MNXR157615: Galactolipid galactosyltransferase(20:5(5Z,8Z,11Z,14Z,17Z)/16:3(6Z,9Z,12Z))

Reaction: 1,2-Diacyl-sn-glycerol(20:5(5Z,8Z,11Z,14Z,17Z)/16:4(6Z,9Z,12Z,15Z)) (MNXM1091567) + Digalactosyl-diacylglycerol(20:5(5Z,8Z,11Z,14Z,17Z)/16:3(6Z,9Z,12Z)) (MNXM1092847) = 1,2-Diacyl-3-O-galactosyl-sn-glycerol(20:5(5Z,8Z,11Z,14Z,17Z)/16:3(6Z,9Z,12Z)) (MNXM1093380) + 1,2-Diacyl-3-O-galactosyl-sn-glycerol(20:5(5Z,8Z,11Z,14Z,17Z)/16:4(6Z,9Z,12Z,15Z)) (MNXM1093381)
Not balanced or not checked.

The same reaction in each source database:
- BiGG GGGT_EPA_HDTE_17_h (Galactolipid galactosyltransferase(20:5(5Z,8Z,11Z,14Z,17Z)/16:3(6Z,9Z,12Z))): Digalactosyl-diacylglycerol(20:5(5Z,8Z,11Z,14Z,17Z)/16:3(6Z,9Z,12Z)) + 1,2-Diacyl-sn-glycerol(20:5(5Z,8Z,11Z,14Z,17Z)/16:4(6Z,9Z,12Z,15Z)) = 1,2-Diacyl-3-O-galactosyl-sn-glycerol(20:5(5Z,8Z,11Z,14Z,17Z)/16:3(6Z,9Z,12Z)) + 1,2-Diacyl-3-O-galactosyl-sn-glycerol(20:5(5Z,8Z,11Z,14Z,17Z)/16:4(6Z,9Z,12Z,15Z))
